Pentose phosphate pathway in Xanthomonas euvesicatoria pv. vesicatoria (strain 85-10) (Xanthomonas campestris pv. vesicatoria)

Class: Carbohydrate degradation

Sub-pathway: D-ribose 5-phosphate from D-ribulose 5-phosphate (non-oxidative stage)
Step 1 of 1: Ribose-5-phosphate isomerase A, gene rpiA (XCV3528), UniProt Q3BPQ4, EC 5.3.1.6
  aldehydo-D-ribose 5-phosphate = D-ribulose 5-phosphate [RHEA:14657]
  Evidence for the pathway: by sequence model

Sub-pathway: D-glyceraldehyde 3-phosphate and beta-D-fructose 6-phosphate from D-ribose 5-phosphate and D-xylulose 5-phosphate (non-oxidative stage)
Step 2 of 3: Transaldolase, gene tal (XCV0939), UniProt Q3BX43, EC 2.2.1.2
  D-sedoheptulose 7-phosphate + D-glyceraldehyde 3-phosphate = D-erythrose 4-phosphate + beta-D-fructose 6-phosphate [RHEA:17053]
  Location: Cytoplasm
  Evidence for the pathway: by sequence model
